Cadmium Chloride (part 23 of 32)
Homo sapiens, Comparative Toxicogenomics Database, MeSH D019256

- [Cadmium Chloride results in increased abundance of Cadmium] which results in decreased expression of SLC37A2 mRNA (PMID 35301059)
- [Cadmium Chloride results in increased abundance of Cadmium] which results in increased expression of SLC37A4 mRNA (PMID 35301059)
- [Cadmium Chloride results in increased abundance of Cadmium] which results in decreased expression of SLC39A10 mRNA (PMID 31738976)
- 2-bromopalmitate inhibits the reaction [[Cadmium Chloride results in increased abundance of Cadmium] which results in increased palmitoylation of SLC39A14 protein] (PMID 38195004)
- [Cadmium Chloride results in increased abundance of Cadmium] which results in increased expression of SLC39A14 mRNA (PMID 35301059)
- [Cadmium Chloride results in increased abundance of Cadmium] which results in increased palmitoylation of SLC39A14 protein (PMID 38195004)
- [Cadmium Chloride results in increased abundance of Cadmium] which results in increased expression of SLC39A7 mRNA (PMID 35301059)
- [Cadmium Chloride results in increased abundance of Cadmium] which results in increased expression of SLC39A8 mRNA (PMID 35301059)
- SLC39A8 affects the uptake of Cadmium Chloride (PMID 18556457)
- [SLC39A8 mutant form results in decreased expression of SP1] which affects the susceptibility to Cadmium Chloride (PMID 18556457)
- [SLC39A8 mutant form results in decreased expression of SP1] which results in decreased uptake of Cadmium Chloride (PMID 18556457)
- SLC39A8 protein results in increased susceptibility to [Cadmium Chloride results in increased abundance of Cadmium] (PMID 34822840)
- SLC39A8 protein results in increased uptake of [Cadmium Chloride results in increased abundance of Cadmium] (PMID 34822840)
- [Cadmium Chloride results in increased abundance of Cadmium] which results in increased expression of SLC3A2 mRNA (PMID 35301059)
- [Cadmium Chloride results in increased abundance of Cadmium] which results in decreased expression of SLC40A1 mRNA (PMID 32645461)
- [Cadmium Chloride results in increased abundance of Cadmium] which results in decreased expression of SLC40A1 protein (PMID 32645461)
- [Cadmium Chloride results in increased abundance of Cadmium] which results in decreased expression of SLC43A3 mRNA (PMID 35301059)
- 2-bromopalmitate inhibits the reaction [[Cadmium Chloride results in increased abundance of Cadmium] which results in increased palmitoylation of SLC44A1 protein] (PMID 38195004)
- Cadmium Chloride results in decreased expression of and results in decreased methylation of SLC44A1 mRNA (PMID 33830842)
- [Cadmium Chloride results in increased abundance of Cadmium] which results in increased palmitoylation of SLC44A1 protein (PMID 38195004)
- 2-bromopalmitate inhibits the reaction [[Cadmium Chloride results in increased abundance of Cadmium] which results in increased palmitoylation of SLC44A2 protein] (PMID 38195004)
- [Cadmium Chloride results in increased abundance of Cadmium] which results in increased palmitoylation of SLC44A2 protein (PMID 38195004)
- [Cadmium Chloride results in increased abundance of Cadmium] which results in decreased expression of SLC46A1 mRNA (PMID 32645461)
- [Cadmium Chloride results in increased abundance of Cadmium] which results in decreased expression of SLC48A1 mRNA (PMID 35301059)
- [Cadmium Chloride results in increased abundance of Cadmium] which results in increased expression of SLC50A1 mRNA (PMID 35301059)
- [Cadmium Chloride results in increased abundance of Cadmium] which results in increased expression of SLC52A2 mRNA (PMID 35301059)
- [Cadmium Chloride results in increased abundance of Cadmium] which results in decreased expression of SLC5A12 mRNA (PMID 35301059)
- [Cadmium Chloride results in increased abundance of Cadmium] which results in increased expression of SLC5A3 mRNA (PMID 35301059)
- [Cadmium Chloride results in increased abundance of Cadmium] which results in increased expression of SLC66A1LP mRNA (PMID 35301059)
- [Cadmium Chloride results in increased abundance of Cadmium] which results in increased expression of SLC66A3 mRNA (PMID 35301059)
- [Cadmium Chloride results in increased abundance of Cadmium] which results in increased expression of SLC6A14 mRNA (PMID 29741670)
- [Cadmium Chloride results in increased abundance of Cadmium] which results in decreased expression of SLC6A20 mRNA (PMID 35301059)
- [Cadmium Chloride results in increased abundance of Cadmium] which results in increased expression of SLC6A6 mRNA (PMID 29741670)
- [Cadmium Chloride results in increased abundance of Cadmium] which results in decreased expression of SLC6A8 mRNA (PMID 35301059)
- 2-bromopalmitate inhibits the reaction [[Cadmium Chloride results in increased abundance of Cadmium] which results in increased palmitoylation of SLC7A1 protein] (PMID 38195004)
- [Cadmium Chloride results in increased abundance of Cadmium] which results in increased palmitoylation of SLC7A1 protein (PMID 38195004)
- [Cadmium Chloride results in increased abundance of Cadmium] which results in increased expression of SLC7A11 mRNA (PMID 29741670, 35301059)
- [Cadmium Chloride results in increased abundance of Cadmium] which results in decreased expression of SLC7A8 mRNA (PMID 35301059)
- 2-bromopalmitate inhibits the reaction [[Cadmium Chloride results in increased abundance of Cadmium] which results in increased palmitoylation of SLC8A1 protein] (PMID 38195004)
- [Cadmium Chloride results in increased abundance of Cadmium] which results in increased palmitoylation of SLC8A1 protein (PMID 38195004)
- [Cadmium Chloride results in increased abundance of Cadmium] which results in decreased expression of SLC9A1 mRNA (PMID 35301059)
- 2-bromopalmitate inhibits the reaction [[Cadmium Chloride results in increased abundance of Cadmium] which results in increased palmitoylation of SLC9A7 protein] (PMID 38195004)
- [Cadmium Chloride results in increased abundance of Cadmium] which results in increased palmitoylation of SLC9A7 protein (PMID 38195004)
- [Cadmium Chloride results in increased abundance of Cadmium] which results in decreased expression of SLC9A8 mRNA (PMID 35301059)
- [Cadmium Chloride results in increased abundance of Cadmium] which results in decreased expression of SLCO4C1 mRNA (PMID 35301059)
- [Cadmium Chloride results in increased abundance of Cadmium] which results in decreased expression of SLIT3 mRNA (PMID 35301059)
- [Cadmium Chloride results in increased abundance of Cadmium] which results in increased expression of SLITRK2 mRNA (PMID 35301059)
- [Cadmium Chloride results in increased abundance of Cadmium] which results in decreased expression of SLN mRNA (PMID 35301059)
- 2-(4-morpholinyl)-8-phenyl-4H-1-benzopyran-4-one inhibits the reaction [Cadmium Chloride promotes the reaction [YAP1 protein binds to SMAD2 protein]] (PMID 28450285)
- 4-(5-benzo(1,3)dioxol-5-yl-4-pyridin-2-yl-1H-imidazol-2-yl)benzamide inhibits the reaction [Cadmium Chloride results in increased phosphorylation of SMAD2 protein] (PMID 38396353)
- Acetylcysteine inhibits the reaction [[Cadmium Chloride co-treated with sodium arsenite] results in increased expression of SMAD2 mRNA] (PMID 29408318)
- [Cadmium Chloride co-treated with sodium arsenite] results in increased expression of SMAD2 mRNA (PMID 29408318)
- Cadmium Chloride promotes the reaction [YAP1 protein binds to SMAD2 protein] (PMID 28450285)
- [Cadmium Chloride results in increased abundance of Cadmium] which results in increased phosphorylation of SMAD2 protein (PMID 30804470)
- Cadmium Chloride results in increased phosphorylation of and results in increased localization of SMAD2 protein (PMID 28450285)
- Roscovitine inhibits the reaction [Cadmium Chloride promotes the reaction [YAP1 protein binds to SMAD2 protein]] (PMID 28450285)
- 2-(4-morpholinyl)-8-phenyl-4H-1-benzopyran-4-one inhibits the reaction [Cadmium Chloride promotes the reaction [YAP1 protein binds to SMAD3 protein]] (PMID 28450285)
- 2-(5-benzo(1,3)dioxol-5-yl-2-tert-butyl-3H-imidazol-4-yl)-6-methylpyridine hydrochloride inhibits the reaction [[Cadmium Chloride results in increased abundance of Cadmium] which results in increased phosphorylation of SMAD3 protein] (PMID 30804470)
- 4-(5-benzo(1,3)dioxol-5-yl-4-pyridin-2-yl-1H-imidazol-2-yl)benzamide inhibits the reaction [[Cadmium Chloride results in increased abundance of Cadmium] which results in increased phosphorylation of SMAD3 protein] (PMID 30804470)
- 4-(5-benzo(1,3)dioxol-5-yl-4-pyridin-2-yl-1H-imidazol-2-yl)benzamide inhibits the reaction [Cadmium Chloride results in increased phosphorylation of SMAD3 protein] (PMID 38396353)
- [Acetylcysteine co-treated with Cadmium Chloride co-treated with sodium arsenite] results in decreased expression of SMAD3 mRNA (PMID 29408318)
- Acetylcysteine inhibits the reaction [[Cadmium Chloride results in increased abundance of Cadmium] which results in increased phosphorylation of SMAD3 protein] (PMID 34687772)
- Cadmium Chloride promotes the reaction [YAP1 protein binds to SMAD3 protein] (PMID 28450285)
- [Cadmium Chloride results in increased abundance of Cadmium] which results in decreased expression of SMAD3 mRNA (PMID 35301059)
- [Cadmium Chloride results in increased abundance of Cadmium] which results in increased phosphorylation of SMAD3 protein (PMID 30804470, 34687772)
- Cadmium Chloride results in increased phosphorylation of and results in increased localization of SMAD3 protein (PMID 28450285)
- Roscovitine inhibits the reaction [Cadmium Chloride promotes the reaction [YAP1 protein binds to SMAD3 protein]] (PMID 28450285)
- [Cadmium Chloride results in increased abundance of Cadmium] which results in decreased expression of SMAD4 protein (PMID 36453845)
- Cadmium Chloride results in decreased expression of and results in decreased methylation of SMAD5 mRNA (PMID 33830842)
- [Cadmium Chloride results in increased abundance of Cadmium] which results in decreased expression of SMAD5 mRNA (PMID 35301059)
- [Cadmium Chloride results in increased abundance of Cadmium] which results in decreased expression of SMC6 mRNA (PMID 35301059)
- [Cadmium Chloride results in increased abundance of Cadmium] which results in increased expression of SMG1 mRNA (PMID 35301059)
- [Cadmium Chloride results in increased abundance of Cadmium] which results in increased expression of SMG8 mRNA (PMID 35301059)
- [Cadmium Chloride results in increased abundance of Cadmium] which results in decreased expression of SMIM18 mRNA (PMID 35301059)
- [Cadmium Chloride results in increased abundance of Cadmium] which results in decreased expression of SMIM2 mRNA (PMID 35301059)
- [Cadmium Chloride results in increased abundance of Cadmium] which results in increased expression of SMO mRNA (PMID 35301059)
- [Cadmium Chloride results in increased abundance of Cadmium] which results in decreased expression of SMPDL3A mRNA (PMID 35301059)
- [Cadmium Chloride results in increased abundance of Cadmium] which results in increased expression of SMUG1 mRNA (PMID 35301059)
- [Cadmium Chloride results in increased abundance of Cadmium] which results in increased expression of SMYD5 mRNA (PMID 35301059)
- 2-(4-morpholinyl)-8-phenyl-4H-1-benzopyran-4-one inhibits the reaction [Cadmium Chloride results in increased expression of SNAI1 protein] (PMID 25118938)
- Acetylcysteine inhibits the reaction [[Cadmium Chloride results in increased abundance of Cadmium] which results in increased expression of SNAI1 protein] (PMID 34687772)
- [Cadmium Chloride results in increased abundance of Cadmium] which results in increased expression of SNAI1 mRNA (PMID 36671501)
- [Cadmium Chloride results in increased abundance of Cadmium] which results in increased expression of SNAI1 protein (PMID 34687772)
- N-((3,5-difluorophenyl)acetyl)alanyl-2-phenylglycine-1,1-dimethylethyl ester inhibits the reaction [Cadmium Chloride results in increased expression of SNAI1 protein] (PMID 28302721)
- SB 216763 inhibits the reaction [2-(4-morpholinyl)-8-phenyl-4H-1-benzopyran-4-one inhibits the reaction [Cadmium Chloride results in increased expression of SNAI1 protein]] (PMID 25118938)
- [Cadmium Chloride results in increased abundance of Cadmium] which results in decreased expression of SNAI2 mRNA (PMID 35301059)
- N-((3,5-difluorophenyl)acetyl)alanyl-2-phenylglycine-1,1-dimethylethyl ester inhibits the reaction [Cadmium Chloride results in increased expression of SNAI2 protein] (PMID 28302721)
- [Cadmium Chloride results in increased abundance of Cadmium] which results in decreased expression of SNAP29 mRNA (PMID 35301059)
- [Cadmium Chloride results in increased abundance of Cadmium] which results in decreased expression of SNAPC4 mRNA (PMID 35301059)
- 2-bromopalmitate inhibits the reaction [[Cadmium Chloride results in increased abundance of Cadmium] which results in increased palmitoylation of SNCA protein] (PMID 38195004)
- [Cadmium Chloride results in increased abundance of Cadmium] which results in increased palmitoylation of SNCA protein (PMID 38195004)
- 2-bromopalmitate inhibits the reaction [[Cadmium Chloride results in increased abundance of Cadmium] which results in increased palmitoylation of SNRNP70 protein] (PMID 38195004)
- [Cadmium Chloride results in increased abundance of Cadmium] which results in increased palmitoylation of SNRNP70 protein (PMID 38195004)
- [Cadmium Chloride results in increased abundance of Cadmium] which results in decreased expression of SNRPA protein (PMID 33040242)
- [Cadmium Chloride results in increased abundance of Cadmium] which results in decreased expression of SNRPB2 mRNA (PMID 35301059)
- [Cadmium Chloride results in increased abundance of Cadmium] which results in increased expression of SNRPE mRNA (PMID 35301059)
- [Cadmium Chloride results in increased abundance of Cadmium] which results in increased expression of SNRPF mRNA (PMID 35301059)
- [Cadmium Chloride results in increased abundance of Cadmium] which results in decreased expression of SNTG1 mRNA (PMID 35301059)
- [Cadmium Chloride results in increased abundance of Cadmium] which results in increased expression of SNTG2 mRNA (PMID 31738976)
- [Cadmium Chloride results in increased abundance of Cadmium] which results in increased expression of SNX13 mRNA (PMID 35301059)
- [Cadmium Chloride results in increased abundance of Cadmium] which results in decreased expression of SNX2 mRNA (PMID 35301059)
- [Cadmium Chloride results in increased abundance of Cadmium] which results in increased expression of SNX29P2 mRNA (PMID 35301059)
- [Cadmium Chloride results in increased abundance of Cadmium] which results in increased expression of SNX30 mRNA (PMID 35301059)
- [Cadmium Chloride results in increased abundance of Cadmium] which results in decreased expression of SNX31 mRNA (PMID 35301059)
- [Cadmium Chloride results in increased abundance of Cadmium] which results in increased expression of SOAT1 mRNA (PMID 35301059)
- [Cadmium Chloride results in increased abundance of Cadmium] which results in increased expression of SOCS6 mRNA (PMID 35301059)
- [Cadmium Chloride results in increased abundance of Cadmium] which results in decreased expression of SOCS7 mRNA (PMID 35301059)
- Cadmium Chloride binds to and affects the folding of and results in decreased activity of SOD1 protein (PMID 16440303)
- Cadmium Chloride inhibits the reaction [Zinc binds to SOD1 protein] (PMID 16440303)
- [Cadmium Chloride results in increased abundance of Cadmium] which results in decreased activity of SOD1 protein (PMID 33774064, 35413622)
- [Cadmium Chloride results in increased abundance of Cadmium] which results in increased expression of SOD1 mRNA (PMID 37325564)
- [Cadmium Chloride results in increased abundance of Cadmium] which results in increased expression of SOD1 protein (PMID 33040242)
- [[Copper Sulfate results in increased abundance of Copper] co-treated with [Cadmium Chloride results in increased abundance of Cadmium]] results in decreased activity of SOD1 protein (PMID 33774064)
- [sodium arsenite co-treated with Cadmium Chloride co-treated with chromic oxide co-treated with chromous chloride co-treated with lead acetate] results in decreased expression of SOD1 mRNA (PMID 12634122)
- [Cadmium Chloride results in increased abundance of Cadmium] which results in decreased activity of SOD2 protein (PMID 35413622)
- [Cadmium Chloride results in increased abundance of Cadmium] which results in increased expression of SOD2 mRNA (PMID 35301059)
- [Cadmium Chloride results in increased abundance of Cadmium] which results in decreased expression of SOD3 mRNA (PMID 35301059)
- [Cadmium Chloride results in increased abundance of Cadmium] which results in decreased expression of SORBS2 mRNA (PMID 35301059)
- [Cadmium Chloride results in increased abundance of Cadmium] which results in decreased expression of SORCS1 mRNA (PMID 35301059)
- 2-(2-amino-3-methoxyphenyl)-4H-1-benzopyran-4-one inhibits the reaction [Cadmium Chloride results in increased expression of SOST mRNA] (PMID 22019892)
- [Cadmium Chloride results in increased abundance of Cadmium] which results in decreased expression of SOX9 mRNA (PMID 35301059)
- [Cadmium Chloride results in increased abundance of Cadmium] which results in decreased expression of SP1 mRNA (PMID 35384129)
- [Cadmium Chloride results in increased abundance of Cadmium] which results in decreased expression of SP1 protein (PMID 35384129)
- [Sodium Selenite results in increased abundance of Selenium] inhibits the reaction [[Cadmium Chloride results in increased abundance of Cadmium] which results in decreased expression of SP1 mRNA] (PMID 35384129)
- [Sodium Selenite results in increased abundance of Selenium] inhibits the reaction [[Cadmium Chloride results in increased abundance of Cadmium] which results in decreased expression of SP1 protein] (PMID 35384129)
- SP1 affects the susceptibility to Cadmium Chloride (PMID 18556457)
- [Cadmium Chloride results in increased abundance of Cadmium] which results in decreased expression of SP110 mRNA (PMID 35301059)
- [Cadmium Chloride results in increased abundance of Cadmium] which results in decreased expression of SP2 mRNA (PMID 35301059)
- [Cadmium Chloride results in increased abundance of Cadmium] which results in increased expression of SP3 mRNA (PMID 35301059)
- [Cadmium Chloride results in increased abundance of Cadmium] which results in decreased expression of SP7 protein (PMID 36453845)
- [Cadmium Chloride results in increased abundance of Cadmium] which results in decreased expression of SPAG6 mRNA (PMID 35301059)
- [Cadmium Chloride results in increased abundance of Cadmium] which results in decreased expression of SPARC mRNA (PMID 29741670)
- [Cadmium Chloride results in increased abundance of Cadmium] which results in increased expression of SPATA31A5 mRNA (PMID 35301059)
- [Cadmium Chloride results in increased abundance of Cadmium] which results in increased expression of SPATA33 mRNA (PMID 35301059)
- [Cadmium Chloride results in increased abundance of Cadmium] which results in decreased expression of SPATA46 mRNA (PMID 35301059)
- [Cadmium Chloride results in increased abundance of Cadmium] which results in decreased expression of SPATS1 mRNA (PMID 35301059)
- [Cadmium Chloride results in increased abundance of Cadmium] which results in decreased expression of SPATS2L mRNA (PMID 35301059)
- [Cadmium Chloride results in increased abundance of Cadmium] which results in decreased expression of SPDL1 mRNA (PMID 35301059)
- [Cadmium Chloride results in increased abundance of Cadmium] which results in decreased expression of SPDYA mRNA (PMID 35301059)
- [Cadmium Chloride results in increased abundance of Cadmium] which results in decreased expression of SPDYE16 mRNA (PMID 35301059)
- [Cadmium Chloride results in increased abundance of Cadmium] which results in increased expression of SPEF2 mRNA (PMID 35301059)
- [Cadmium Chloride results in increased abundance of Cadmium] which results in increased expression of SPIN2A mRNA (PMID 35301059)
- [sodium arsenite co-treated with Cadmium Chloride co-treated with chromic oxide co-treated with chromous chloride co-treated with lead acetate] results in decreased expression of SPINK1 mRNA (PMID 12634122)
- [Cadmium Chloride results in increased abundance of Cadmium] which results in decreased expression of SPINT4 mRNA (PMID 35301059)
- [Cadmium Chloride results in increased abundance of Cadmium] which results in decreased expression of SPMAP2L mRNA (PMID 35301059)
- [Cadmium Chloride results in increased abundance of Cadmium] which results in decreased expression of SPMIP3 mRNA (PMID 35301059)
- [Cadmium Chloride results in increased abundance of Cadmium] which results in decreased expression of SPMIP4 mRNA (PMID 35301059)
- 2-(2-amino-3-methoxyphenyl)-4H-1-benzopyran-4-one inhibits the reaction [Cadmium Chloride results in decreased expression of SPP1 mRNA] (PMID 22019892)
- [Cadmium Chloride results in increased abundance of Cadmium] which results in increased expression of SPP1 mRNA (PMID 29741670)
- [Cadmium Chloride results in increased abundance of Cadmium] which results in increased expression of SPRED1 mRNA (PMID 35301059)
- [Cadmium Chloride results in increased abundance of Cadmium] which results in decreased expression of SPRED2 mRNA (PMID 35301059)
- [Cadmium Chloride results in increased abundance of Cadmium] which results in increased expression of SPRR1A mRNA (PMID 35301059)
- [Cadmium Chloride results in increased abundance of Cadmium] which results in increased expression of SPRYD3 mRNA (PMID 35301059)
- 2-bromopalmitate inhibits the reaction [[Cadmium Chloride results in increased abundance of Cadmium] which results in increased palmitoylation of SPRYD7 protein] (PMID 38195004)
- [Cadmium Chloride results in increased abundance of Cadmium] which results in increased palmitoylation of SPRYD7 protein (PMID 38195004)
- [Cadmium Chloride results in increased abundance of Cadmium] which results in decreased expression of SPTLC3 mRNA (PMID 35301059)
- [Cadmium Chloride results in increased abundance of Cadmium] which results in increased expression of SPTSSA mRNA (PMID 35301059)
- 3-methyladenine inhibits the reaction [[Cadmium Chloride results in increased abundance of Cadmium] which results in decreased expression of SQSTM1 protein] (PMID 34481905, 36336208)
- 4-phenylbutyric acid inhibits the reaction [Cadmium Chloride results in decreased expression of SQSTM1 protein] (PMID 33127495)
- [Cadmium Chloride results in increased abundance of Cadmium] promotes the reaction [Glycine results in decreased expression of SQSTM1 protein] (PMID 39427783)
- [Cadmium Chloride results in increased abundance of Cadmium] which results in decreased expression of SQSTM1 protein (PMID 31319114, 34481905, 36336208)
- Carbonyl Cyanide m-Chlorophenyl Hydrazone inhibits the reaction [[Cadmium Chloride results in increased abundance of Cadmium] which results in decreased expression of SQSTM1 protein] (PMID 34481905)
- Glycine promotes the reaction [[Cadmium Chloride results in increased abundance of Cadmium] which results in decreased expression of SQSTM1 protein] (PMID 39427783)
- salubrinal inhibits the reaction [Cadmium Chloride results in decreased expression of SQSTM1 protein] (PMID 33127495)
- [Cadmium Chloride results in increased abundance of Cadmium] which results in increased expression of SRBD1 mRNA (PMID 35301059)
- 4-(6-bromo-1,3-benzodioxol-5-yl)-3a,4,5,9b-3H-cyclopenta(c)quinoline inhibits the reaction [[Cadmium Chloride results in increased abundance of Cadmium] which results in increased phosphorylation of SRC protein] (PMID 31468104)
- [Cadmium Chloride results in increased abundance of Cadmium] which results in increased phosphorylation of SRC protein (PMID 31468104)
- [Cadmium Chloride results in increased abundance of Cadmium] which results in increased expression of SREBF1 mRNA (PMID 36602393)
- [Cadmium Chloride results in increased abundance of Cadmium] which results in decreased expression of SRF mRNA (PMID 35301059)
- [Cadmium Chloride results in increased abundance of Cadmium] which results in increased expression of SRGN mRNA (PMID 35301059)
- [Cadmium Chloride results in increased abundance of Cadmium] which results in increased expression of SRP54 mRNA (PMID 35301059)
- [Cadmium Chloride results in increased abundance of Cadmium] which results in decreased expression of SRRM1 mRNA (PMID 35301059)
- Cadmium Chloride results in increased expression of and results in decreased methylation of SRRM1 mRNA (PMID 33830842)
- 2-bromopalmitate inhibits the reaction [[Cadmium Chloride results in increased abundance of Cadmium] which results in increased palmitoylation of SRRM2 protein] (PMID 38195004)
- [Cadmium Chloride results in increased abundance of Cadmium] which results in decreased expression of SRRM2 mRNA (PMID 35301059)
- [Cadmium Chloride results in increased abundance of Cadmium] which results in increased palmitoylation of SRRM2 protein (PMID 38195004)
- [Cadmium Chloride results in increased abundance of Cadmium] which results in increased expression of SRSF1 mRNA (PMID 35301059)
- [Cadmium Chloride results in increased abundance of Cadmium] which results in increased expression of SRSF3 mRNA (PMID 35301059)
- Cadmium Chloride results in decreased expression of and results in increased methylation of SRSF6 mRNA (PMID 33830842)
- [Cadmium Chloride results in increased abundance of Cadmium] which results in increased expression of SRSF7 mRNA (PMID 35301059)
- [Cadmium Chloride results in increased abundance of Cadmium] which results in decreased expression of SRY mRNA (PMID 35301059)
- [Cadmium Chloride results in increased abundance of Cadmium] which results in increased expression of SS18L2 mRNA (PMID 35301059)
- [sodium arsenite co-treated with Cadmium Chloride co-treated with chromic oxide co-treated with chromous chloride co-treated with lead acetate] results in decreased expression of SSPN mRNA (PMID 12634122)
- [Cadmium Chloride results in increased abundance of Cadmium] which results in decreased expression of SSTR3 mRNA (PMID 35301059)
- [Cadmium Chloride results in increased abundance of Cadmium] which results in decreased expression of SSUH2 mRNA (PMID 35301059)
- [Cadmium Chloride results in increased abundance of Cadmium] which results in decreased expression of SSX3 mRNA (PMID 35301059)
- [Cadmium Chloride results in increased abundance of Cadmium] which results in decreased expression of SSX5 mRNA (PMID 35301059)
- [Cadmium Chloride results in increased abundance of Cadmium] which results in decreased expression of SSX9P mRNA (PMID 35301059)
- [Cadmium Chloride results in increased abundance of Cadmium] which results in decreased expression of ST3GAL5 mRNA (PMID 35301059)
- 2-bromopalmitate inhibits the reaction [[Cadmium Chloride results in increased abundance of Cadmium] which results in increased palmitoylation of ST6GALNAC4 protein] (PMID 38195004)
- [Cadmium Chloride results in increased abundance of Cadmium] which results in increased palmitoylation of ST6GALNAC4 protein (PMID 38195004)
- [Cadmium Chloride results in increased abundance of Cadmium] which results in increased expression of STAG1 mRNA (PMID 35301059)
- [Cadmium Chloride results in increased abundance of Cadmium] which results in increased expression of STARD13 mRNA (PMID 35301059)
- [Cadmium Chloride results in increased abundance of Cadmium] which results in decreased expression of STARD5 mRNA (PMID 35301059)
- [Cadmium Chloride results in increased abundance of Cadmium] which results in increased expression of STARD7-AS1 mRNA (PMID 35301059)
- [Cadmium Chloride results in increased abundance of Cadmium] which results in increased phosphorylation of and affects the localization of STAT1 protein (PMID 32917723)
- MitoTEMPO inhibits the reaction [[Cadmium Chloride results in increased abundance of Cadmium] which results in increased phosphorylation of and affects the localization of STAT1 protein] (PMID 32917723)
- 2-(2-amino-3-methoxyphenyl)-4H-1-benzopyran-4-one inhibits the reaction [Cadmium Chloride results in increased phosphorylation of and results in increased activity of STAT3 protein] (PMID 19429262)
- Cadmium Chloride results in increased phosphorylation of and results in increased activity of STAT3 protein (PMID 19429262)
- catalase-polyethylene glycol inhibits the reaction [Cadmium Chloride results in increased phosphorylation of and results in increased activity of STAT3 protein] (PMID 19429262)
- diphenyleneiodonium inhibits the reaction [Cadmium Chloride results in increased phosphorylation of and results in increased activity of STAT3 protein] (PMID 19429262)
- plumbagin inhibits the reaction [Cadmium Chloride results in increased phosphorylation of STAT3 protein] (PMID 40022690)
- pyrazolanthrone inhibits the reaction [Cadmium Chloride results in increased phosphorylation of and results in increased activity of STAT3 protein] (PMID 19429262)
- [Cadmium Chloride results in increased abundance of Cadmium] which results in increased phosphorylation of STAT5 protein (PMID 36671501)
- [Cadmium Chloride results in increased abundance of Cadmium] which results in decreased phosphorylation of STAT6 protein (PMID 32917723)
